Iron regulation by hepcidin
Iron regulation by hepcidin. Ningning Zhao, et al. J Clin Invest. 2013 Jun 3;123(6):2337-2343. PMC3668831, Figure 1

Efficient hepcidin expression in hepatocytes requires an intact BMP signaling pathway, HJV, neogenin, TfR2, HFE, and BMP6. (A) Under high iron conditions, increased loading of Tf with iron stabilizes TfR2, disrupts the HFE-TfR1 interaction, and induces BMP6 secretion from the nonparenchymal cells of the liver, which facilitates the formation of a complex consisting of the BMP receptor/BMP6/HJV/neogenin/TfR2/HFE to induce hepcidin expression. (B) Low iron conditions increase MT2, which induces the cleavage of hepatic HJV. Decreased Tf saturation in the circulation destabilizes TfR2 protein and facilitates the HFE-TfR1 interaction. Low iron levels in the liver reduce BMP6 secretion from the nonparenchymal cells, consequently blunting BMP signaling and lowering hepcidin expression. (C) Inflammation induces the expression of IL-6 and activin B in the liver, which activates the transcription of hepcidin via the STAT3/JAK2 pathway and the BMP signaling pathway, respectively.

Text mining of the figure suggests these Homo sapiens genes: BMP6, HJV, HFE, SMAD4, STAT3, JAK2, SMAD1
